Pathway figure: Cartoon of the secretory pathway showing the major protein complexes and individual proteins associated with each complex
Paper: CrebA regulation of secretory capacity: Genome-wide transcription profiling coupled with in vivo DNA binding studies. D.J Jackson, et al. bioRxiv. 2025 Jun 17;231(4). PMC12262295, F1
Text mining of the figure suggests these Homo sapiens genes: SRP9, SRP72, SRP68, SRP54, SRP19, SEC63, SPC25, CALR, STT3B, CABP1, TBC1D23, COG2, COG4, COG8

Caption: A. The Signal Recognition Particle (SRP) is composed of several SRP proteins and a 7S RNA. As shown in the smaller cartoon to the right, SRP (yellow oval) binds the N-terminal hydrophobic signal sequences (black rectangle) of nascent polypeptides (black line) emerging from ribosomes (blue circles). B. The bound SRP complex subsequently docks at the SRP receptor (SR) on the endoplasmic reticulum (ER). The ribosome bound nascent polypeptide is then handed off to the machinery for cotranslational translocation (Sec61 complex and associated proteins), where the elongating polypeptide is threaded into the ER lumen as it is synthesized. Sec61 is also part of the machinery for post-translational ER translocation. As proteins are threaded into the ER lumen, chaperones assist in correct folding (yellow decagon). The N-terminal signal sequence is removed by the SPase complex (Red lines). Several post-translational modifications of proteins occur in the ER – shown modifications include N-linked glycosylation, disulfide bond formation, ER-folding, and quality control. Other proteins are important for overall ER structure – tubular or planar (Gold box). ER cargo proteins are carried to the Golgi through vesicular trafficking. C. Formation and release of ER vesicles destined for the Golgi (small blue circles surrounding two larger circles) is mediated by the Coat Protein Complex II (COPII). D. Proteins important for overall Golgi structure and function are shown in the blue/gray box. E. Retrograde vesicular trafficking from the Golgi back to the ER is mediated by the Coat Protein Complex I (COPI) (small green circles surrounding two larger circles). Retrograde vesicular trafficking in the Golgi is mediated by the Conserved Oligomeric Golgi complex (COG) proteins (purple box)
